A compound

[Properties]
  Formula: C18H24N4O
  Exact mass: 312.1950
  Mol weight: 312.41

Name of this compound: Granisetron
KEGG compound C07023

[Comment]
  Same as: D04370

[Cross-references]
  CAS: 109889-09-0
  PubChem: 9235
  ChEBI: 184693 5537
  J-GLOBAL: J258.427A
